# Prdm16 (PR domain containing 16)

Organism: Mus musculus
Source: TRRUST v2
Content: regulatory links found by sentence-based text mining and checked by hand

Activated targets (1):
- Pparg (peroxisome proliferator activated receptor gamma): PMID 18719582

Repressed targets (1):
- Rbl1 (RB transcriptional corepressor like 1): PMID 24449206
